Simplified scheme of the possible involvement of cAMP/PKA pathway in cancer
Protein Kinase A in Cancer. Antonio Caretta, et al. Cancers (Basel). 2011 Mar;3(1):913-926. PMC3756396, F1

A simplified scheme of the possible involvement of cAMP/PKA pathway in cancer. Adenylyl cyclase (AC) may be activated in several ways, including G-protein-coupled receptors (GPCR), leading to the formation of cAMP, that binds to the regulatory (R) subunits of PKA, thus releasing the catalytic subunits (C). In turn, these phosphorylate several target proteins, leading to apoptosis, arrest of cell growth and block of the cell motility.

Candidate Homo sapiens genes, from OCR of the figure and alias matching: MDM2, SHH, BCL2
